Regulon: Zur regulon
Species: Acinetobacter sp. ADP1
Database: RegPrecise 3
Biological process: Zinc homeostasis
Effector: Zinc ion, (Zn2+)
Regulator family: FUR
Regulator locus tag: ACIAD0176
Regulog: Zur - Moraxellaceae
Regulator type: Transcription factor
Regulation mode: repressor
Size: 17 genes in 11 operons
Method: comparative genomics reconstruction; positions are relative to the first gene's start codon

Regulated operons:
- yciC-folE2. Site: TATATGTTACATTATAACATAAC at -128 (score 6.4). Genes: yciC (ACIAD1741): Putative metal chaperone, GTPase of COG0523 family; folE2 (ACIAD1740): GTP cyclohydrolase I (EC 3.5.4.16) type 2.
- znuA. Site: AATTTGTTATAATATAACACAAG at -36 (score 5.7). Genes: znuA (ACIAD0177): Zinc ABC transporter, periplasmic-binding protein ZnuA.
- omr3. Site: GTAATGTTATAGTATTACAATTA at -54 (score 6.2). Genes: omr3 (ACIAD1003): Ferrichrome-iron receptor.
- zur-znuC-znuB. Site: CTTGTGTTATATTATAACAAATT at -97 (score 6.1). Genes: zur (ACIAD0176): Zinc uptake regulation protein ZUR; znuC (ACIAD0175): Zinc ABC transporter, ATP-binding protein ZnuC; znuB (ACIAD0174): Zinc ABC transporter, inner membrane permease protein ZnuB.
- omr1. Site: AAATAGATATATTATAACGTAAC at -25 (score 5.5). Genes: omr1 (ACIAD0612): Zinc-regulated outer membrane receptor.
- omr1. Site: GCAATGTTATAATATTACAAAAA at -64 (score 6.2). Genes: omr1 (ACIAD0611): Zinc-regulated outer membrane receptor.
- ACIAD1742. Site: CCAATGTTATAATGTAACAGTTA at -44 (score 5.1). Genes: ACIAD1742: hypothetical protein; putative signal peptide.
- can-ACIAD1419. Site: TATTTGTTATGTTATAACATAAC at -101 (score 6.3). Genes: can (ACIAD1420): Carbonic anhydrase, gamma class (EC 4.2.1.1); ACIAD1419: Dihydroorotase (EC 3.5.2.3).
- tonB-exbB-exbD. Site: AAAGTATTATGTTATAACATAAT at -253 (score 5.7). Genes: tonB (ACIAD0507): Ferric siderophore transport system, periplasmic binding protein TonB; exbB (ACIAD0508): MotA/TolQ/ExbB proton channel family protein; exbD (ACIAD0509): Biopolymer transport protein ExbD/TolR.
- rpmE2. Site: AAAATGAAATAATATAACATTAC at -54 (score 6.2). Genes: rpmE2 (ACIAD0425): LSU ribosomal protein L31p.
- ACIAD1328. Site: GGAATGTTATAGTATTTGAAATT at -43 (score 5). Genes: ACIAD1328: Zinc metalloprotease (EC 3.4.24.-).
